One subsystem of Ankrah2021 - Genome scale metabolic model of Drosophila gut microbe Acetobacter pomorum (BioModels MODEL2002040003), a genome-scale metabolic model of Acetobacter pomorum: 10 reactions and 8 genes.

1. UDP-N-acetylglucosamine 1-carboxyvinyltransferase, EC 2.5.1.7
   Phosphoenolpyruvate + UDP-N-acetyl-D-glucosamine → Phosphate + UDP-N-acetyl-3-O-(1-carboxyvinyl)-D-glucosamine  (cytoplasm)
   Genes: ApDm4_1574

2. UDP-N-acetylenolpyruvoylglucosamine reductase, EC 1.3.1.98
   H+ + NADPH + UDP-N-acetyl-3-O-(1-carboxyvinyl)-D-glucosamine → NADP+ + UDP-N-acetylmuramate  (cytoplasm)
   Genes: ApDm4_1116

3. UDP-N-acetylmuramoyl-L-alanine synthetase, EC 6.3.2.8
   L-Alanine + ATP + UDP-N-acetylmuramate → ADP + H+ + Phosphate + UDP-N-acetylmuramoyl-L-alanine  (cytoplasm)
   Genes: ApDm4_1117

4. UDP-N-acetylmuramoyl-L-alanyl-D-glutamate synthetase, EC 6.3.2.9
   ATP + D-Glutamate + UDP-N-acetylmuramoyl-L-alanine → ADP + H+ + Phosphate + UDP-N-acetylmuramoyl-L-alanyl-D-glutamate  (cytoplasm)
   Genes: ApDm4_1120

5. UDP-N-acetylmuramoyl-L-alanyl-D-glutamyl-meso-2,6-diaminopimelate synthetase, EC 6.3.2.13
   meso-2,6-Diaminoheptanedioate + ATP + UDP-N-acetylmuramoyl-L-alanyl-D-glutamate → ADP + H+ + Phosphate + UDP-N-acetylmuramoyl-L-alanyl-D-gamma-glutamyl-meso-2,6-diaminopimelate  (cytoplasm)
   Genes: ApDm4_1123

6. UDP-N-acetylmuramoyl-L-alanyl-D-glutamyl-meso-2,6-diaminopimeloyl-D-alanyl-D-alanine synthetase, EC 6.3.2.15
   D-Alanyl-D-alanine + ATP + UDP-N-acetylmuramoyl-L-alanyl-D-gamma-glutamyl-meso-2,6-diaminopimelate → ADP + H+ + Phosphate + UDP-N-acetylmuramoyl-L-alanyl-D-glutamyl-meso-2,6-diaminopimeloyl-D-alanyl-D-alanine  (cytoplasm)
   Genes: ApDm4_1122

7. Phospho-N-acetylmuramoyl-pentapeptide-transferase (meso-2,6-diaminopimelate), EC 2.7.8.13
   Undecaprenyl phosphate + UDP-N-acetylmuramoyl-L-alanyl-D-glutamyl-meso-2,6-diaminopimeloyl-D-alanyl-D-alanine → Undecaprenyl-diphospho-N-acetylmuramoyl-L-alanyl-D-glutamyl-meso-2,6-diaminopimeloyl-D-alanyl-D-alanine + UMP  (cytoplasm)
   Genes: ApDm4_1121

8. UDP-N-acetylglucosamine-N-acetylmuramyl-(pentapeptide)pyrophosphoryl-undecaprenol N-acetylglucosamine transferase, EC 2.4.1.227
   UDP-N-acetyl-D-glucosamine + Undecaprenyl-diphospho-N-acetylmuramoyl-L-alanyl-D-glutamyl-meso-2,6-diaminopimeloyl-D-alanyl-D-alanine → H+ + Undecaprenyl-diphospho-N-acetylmuramoyl-(N-acetylglucosamine)-L-ala-D-glu-meso-2,6-diaminopimeloyl-D-ala-D-ala + UDP  (cytoplasm)
   Genes: ApDm4_1118

9. Phospho-N-acetylmuramoyl-pentapeptide-transferase (gamma-glutamate), EC 2.7.8.13
   UDP-N-acetylmuramoyl-L-alanyl-D-glutamyl-L-lysyl-D-alanyl-D-alanine + Undecaprenyl phosphate ⇌ Undecaprenyl-diphospho-N-acetylmuramoyl-L-alanyl-gamma-D-glutamyl-L-lysyl-D-alanyl-D-alanine + UMP  (cytoplasm)
   Genes: ApDm4_1121

10. UDP-N-acetylglucosamine-N-acetylmuramyl-(pentapeptide)pyrophosphoryl-undecaprenol N-acetylglucosamine transferase, EC 2.4.1.227
   Undecaprenyl-diphospho-N-acetylmuramoyl-L-alanyl-gamma-D-glutamyl-L-lysyl-D-alanyl-D-alanine + UDP-N-acetyl-D-glucosamine ⇌ H+ + Undecaprenyl-diphospho-N-acetylmuramoyl-(N-acetylglucosamine)-L-alanyl-gamma-D-glutamyl-L-lysyl-D-alanyl-D-alanine + UDP  (cytoplasm)
   Genes: ApDm4_1118

Subsystem: Peptidoglycan Biosynthesis